A drug

## Properties
* Source: Fusarium lateritium

## Efficacy
* Antibiotic

The drug described above: Fusafungine (INN)
KEGG drug D08002
Also called: Locabiotal (TN)

## Classification
* Anatomical Therapeutic Chemical (ATC) classification > R RESPIRATORY SYSTEM > R02 THROAT PREPARATIONS > R02A THROAT PREPARATIONS > R02AB Antibiotics > R02AB03 Fusafungine

## Comment
* ATC code: R02AB03

## Cross-references
* CAS: 1393-87-9
* PubChem: 96024695
* NIKKAJI: J14.338C
